Reaction: glutathione disulfide (MNXM1371191) + 2-amino-6-acetyl-3,7,8,9-tetrahydro-3H-pyrimido[4,5-b][1,4]diazepin-4-one (MNXM1371397) + H2O (WATER) = 2 glutathione (MNXM490899) + 6-pyruvoyl-5,6,7,8-tetrahydropterin (MNXM722720)
Mass and charge balanced.
Compounds:
- glutathione disulfide (MNXM1371191; chebi:58297), C20H30N6O12S2, charge -2, SMILES [NH3+][C@@H](CCC(=O)N[C@@H](CSSC[C@H](NC(=O)CC[C@H]([NH3+])C(=O)[O-])C(=O)NCC(=O)[O-])C(=O)NCC(=O)[O-])C(=O)[O-]
- 2-amino-6-acetyl-3,7,8,9-tetrahydro-3H-pyrimido[4,5-b][1,4]diazepin-4-one (MNXM1371397; chebi:27714), C9H11N5O2, charge 0, SMILES CC(=O)C1=NC2=C(N=C(N)NC2=O)NCC1
- H2O (WATER; mnx:WATER), H2O, charge 0, SMILES [H]O[H]
- glutathione (MNXM490899; chebi:57925), C10H16N3O6S, charge -1, SMILES [NH3+][C@@H](CCC(=O)N[C@@H](CS)C(=O)NCC(=O)[O-])C(=O)[O-]
- 6-pyruvoyl-5,6,7,8-tetrahydropterin (MNXM722720; chebi:136564), C9H11N5O3, charge 0, SMILES CC(=O)C(=O)[C@H]1CNC2=C(N1)C(=O)NC(N)=N2

The same reaction in each source database:
- KEGG: Pyrimidodiazepine + Glutathione disulfide + H2O <=> 6-Pyruvoyltetrahydropterin + 2 Glutathione
- Rhea: 2-amino-6-acetyl-3,7,8,9-tetrahydro-3H-pyrimido[4,5-b][1,4]diazepin-4-one + glutathione disulfide + H2O = 6-pyruvoyl-5,6,7,8-tetrahydropterin + 2 glutathione
- ModelSEED: H2O + Oxidized glutathione + Pyrimidodiazepine = 2 GSH + 6-Pyruvoyltetrahydropterin
- ModelSEED: H2O + Oxidized glutathione + Pyrimidodiazepines = 2 GSH + 6-Pyruvoyltetrahydropterin

Names: pyrimidodiazepine:glutathione-disulfide oxidoreductase (ring-opening, cyclizing); pyrimidodiazepine:glutathione-disulfide oxidoreductase; (ring-opening, cyclizing); R03984; pyrimidodiazepine synthase; 1.5.4.1-RXN.c; PDA synthase; pyrimidodiazepine:oxidized-glutathione oxidoreductase (ring-opening, cyclizing)
EC numbers: 1.5.4.1 (pyrimidodiazepine synthase)
Source identifiers: KEGG R03984, Rhea 10720, ModelSEED rxn02800, ModelSEED rxn06547, ModelSEED rxn17249
MetaNetX MNXR198201
